Candidate Homo sapiens genes, from OCR of the figure and alias matching: ALK, TRAF6, RHOA, CDC42, MTOR
Candidate Mus musculus genes, from OCR of the figure and alias matching: Alk, Traf6, Rhoa, ras, Smad4, Cdc42, Mtor

Caption: Smad-dependent and Smad-independent TGF-β family signaling. Ligands of TGF-β family members bind to type I and type II receptors. Upon ligand binding, the type II receptors phosphorylate the type I receptors, which then phosphorylate and activate effector Smads. The activated Smads form complexes with Smad4, and translocate into the nucleus. The Smad complex interacts with other transcription factors, co-activators or co-repressors to regulate transcription of target genes. TGF-β also elicits activation of other signaling cascades independent of Smad pathways. TGF-β activates the Ras–Raf–MEK–Erk MAPK pathway through tyrosine phosphorylation of ShcA, and p38 and JNK MAPK signaling through activation of TAK1 by the TRAF6. TGF-β also activates the small GTPases Rho, Rac and Cdc42, and the PI3K–Akt pathway.
Paper: TGF-β family signaling in stem cells. Masayo Sakaki-Yumoto, et al. Biochim Biophys Acta. ;1830(2):2280-2296. PMC4240309, F2
Pathway figure: Smad-dependent and Smad-independent TGFB family signaling
